Sco-GEM: trehalose degradation III
Organism: Streptomyces coelicolor A3(2)
1 reaction and 1 gene.
The model file names no subsystems; reactions are grouped by the subsystem or pathway that their identifiers have in BiGG, VMH, KEGG or MetaCyc, so a group may be only a fragment of its pathway.

reaction | equation | compartment | EC | gene rule | PMID
TRE6PPP: trehalose-6-phosphate phosphorylase | Phosphate + alpha,alpha'-Trehalose 6-phosphate <=> beta-D-glucopyranose1-phosphate + beta-D-glucose-6-phosphate | cytoplasm | 2.4.1.216 | G_SCO0616 | -